DNAH10OS
Organism: Homo sapiens
Identifier: P0CZ25
Protein name: Uncharacterized protein DNAH10OS

Regulation collected from pathway and interaction resources:
1. AR (Androgen receptor) regulates transcription of DNAH10OS [HTRIdb; PMID 20610535]